Organism: Escherichia coli K-12 MG1655
Source: EcoCyc 27.1

Reactions in order:
1. a menaquinone + sn-glycerol 3-phosphate [in] => a menaquinol + glycerone phosphate [in] (EC 1.1.5.3; location: inner membrane (sensu Gram-negative Bacteria))
   enzyme: glycerol-3-phosphate dehydrogenase, anaerobic, encoded by glpC (b2243) + glpB (b2242) + glpA (b2241); cofactors: an iron-sulfur cluster, FAD, FMN; inhibited by 5,5'-dithio-bis-2-nitrobenzoate, p-chloromercuriphenylsulfonate; Km sn-glycerol 3-phosphate 339 µM; kcat sn-glycerol 3-phosphate 33.3 /s; evidence: experimental, PMID 6792201, 7576488
2. a menaquinol + fumarate [in] <=> a menaquinone + succinate [in] (EC 1.3.5.1; location: inner membrane (sensu Gram-negative Bacteria))
   enzyme: fumarate reductase, encoded by frdD (b4151) + frdC (b4152) + frdB (b4153) + frdA (b4154); cofactors: [2Fe-2S] iron-sulfur cluster, [3Fe-4S] iron-sulfur cluster, [4Fe-4S] iron-sulfur cluster, FAD; inhibited by 2-n-heptyl-4-hydroxyquinoline-N-oxide (noncompetitive), a 2-alkyl-dinitrophenol derivative (competitive), a ubiquinol analogue (competitive), oxaloacetate, a 2-alkyl-dinitrophenol derivative (noncompetitive), malonate (competitive), pentachlorophenol (competitive); Km fumarate 5.4 µM, fumarate 20 µM, succinate 1.5 µM, succinate 550 µM; kcat fumarate 177 /s, succinate 14 /s, succinate 30 /s, fumarate 230 /s, succinate 15 /s, fumarate 250 /s; evidence: experimental, PMID 10833406, 3910107, 3285122, 796407, 14109218, 4574693, 3538014, 6754697

Genes (7): glpC, glpB, glpA, frdD, frdC, frdB, frdA

The pathway described above is: glycerol-3-phosphate to fumarate electron transfer

Identifier: PWY0-1582
Pathway class: Anaerobic Respiration; Electron Transfer
Evidence: experimental
References: PMID 6387427, 9230919, 36948656, 4574699, 29636

Summary:
Anaerobic growth of E. coli with glycerol and fumarate induces expression of an anaerobic glycerol-3-phosphate dehydrogenase and fumarate reductase and is associated with proton translocation and the generation of a proton motive force [PMID 4945192, 4574699, 29636, 6258917]. A glycerol (gycerol-3-phosphate):fumarate reductase electron transport system generates membrane potential that can be used to drive active uptake of β-galactosides and/or amino acids in whole cells and membrane vesicles of E. coli [PMID 4587250, 1099094]. The H+/e- ratio of anerobic glycerol-3-phosphate dehydrogenase is not known; fumarate reductase does not contribute to the proton gradient (H+/e- = 0) [PMID 10373108].

Menaquinone is the primary redox mediator during anaerobic respiration with fumarate; demethylmenaquinone and menaquinone can function as redox mediators during anaerobic respiration with fumarate [PMID 796407, 2849923, 2204318, 1444716].

Please note: the pathway depiction (?incorrectly) suggests that there is no pmf generation by this electron transport chain. Further experimental work is needed to clarify whether GlpABC is energy conserving.
